otol1a (ZFIN:ZDB-GENE-050707-1)
GO-CAM causal activity model. Organism: Danio rerio.

Annotated activities:
- otol1a acts causally upstream of or within otolith development [PMID 15905077]